Ortholog: early growth response protein 2
KEGG ortholog K12496
Symbol: EGR2

## Pathways
* C-type lectin receptor signaling pathway (map04625)
* Hepatitis B (map05161)
* Human T-cell leukemia virus 1 infection (map05166)
* Viral carcinogenesis (map05203)

## Diseases
* Charcot-Marie-Tooth disease (H00264)
* Congenital hypomyelinating neuropathy (H02357)
* Dejerine-Sottas disease (H02359)

## Functional classification
* KEGG Orthology (KO) > Brite Hierarchies > Protein families: genetic information processing > Transcription factors
* Transcription factors > Eukaryotic type > Zinc finger > Cys2His2 SP/KLF family and related proteins

## Genes in model organisms
* Homo sapiens (human): EGR2
* Mus musculus (house mouse): Egr2
* Rattus norvegicus (rat): Egr2
* Danio rerio (zebrafish): egr2b, egr2a

## References
* Dillon RL et al. An EGR2/CITED1 transcription factor complex and the 14-3-3sigma tumor suppressor are involved in regulating ErbB2 expression in a transgenic-mouse model of human breast cancer. Mol Cell Biol 27:8648-57 (2007) doi:10.1128/MCB.00866-07
* Joseph LJ et al. Molecular cloning, sequencing, and mapping of EGR2, a human early growth response gene encoding a protein with "zinc-binding finger" structure. Proc Natl Acad Sci U S A 85:7164-8 (1988) PMID:3140236
